# mineralocorticoid receptor
KEGG ortholog K08555
Symbol: NR3C2, MR

## Pathways
- map04900 (map04900)
- Aldosterone-regulated sodium reabsorption (map04960)

## Diseases
- Renal tubular acidosis type 4 (H00243)
- Hypertension exacerbated in pregnancy (H00603)
- High blood pressure (H01633)
- Renal tubular acidosis (H02310)

## Functional classification
- KEGG Orthology (KO) > Brite Hierarchies > Protein families: genetic information processing > Transcription factors
- KEGG Orthology (KO) > Brite Hierarchies > Protein families: signaling and cellular processes > Nuclear receptors
- Transcription factors > Eukaryotic type > Zinc finger > Cys4 estrogen receptor-like
- Nuclear receptors > 3. Estrogen like > 3C. 3-Ketosteroid receptor

## Genes in model organisms
- Homo sapiens (human): NR3C2
- Mus musculus (house mouse): Nr3c2
- Rattus norvegicus (rat): Nr3c2
- Danio rerio (zebrafish): nr3c2

## References
- Arriza JL et al. Cloning of human mineralocorticoid receptor complementary DNA: structural and functional kinship with the glucocorticoid receptor. Science 237:268-75 (1987) PMID:3037703
